Organism: Yersinia pestis biovar Microtus str. 91001
Source: CollecTF

Repressed targets (3):
- YP_0796: site GATGTTACATTATAACATA at NC_005810.1:860046-860064, Beta-gal reporter assay, DNA-array expression analysis, DNAse footprinting, EMSA, PSSM site search, qRT-PCR [RNA], PMID 19552825
Operon YP_1903 to YP_1904
  - YP_1903: site AATGTTATAATATTACGCT at NC_005810.1:2121474-2121492, Beta-gal reporter assay, DNA-array expression analysis, DNAse footprinting, EMSA, PSSM site search, qRT-PCR [RNA], PMID 19552825
  - YP_1904

Regulon: Zur regulon
Regulator gene: Q0WJZ2
